# maltose:phosphate 1-beta-D-glucosyltransferase
KEGG reaction R01555

## Equation
Maltose + Orthophosphate <=> D-Glucose + beta-D-Glucose 1-phosphate

## Compounds
* Orthophosphate (C00009, H3PO4)
* D-Glucose (C00031, C6H12O6)
* Maltose (C00208, C12H22O11)
* beta-D-Glucose 1-phosphate (C00663, C6H13O9P)

## Substrate-product pairs
* D-Glucose / Maltose (RC00049)

## Pathways
* Starch and sucrose metabolism (map00500)
* Metabolic pathways (map01100)

## Enzymes
* maltose phosphorylase (EC 2.4.1.8)

## Orthologs
* maltose phosphorylase (mapA, K00691)

## Comment
* Same as: R06040

## Cross-references
* RHEA: 21119
